Left side:
- glycochenodeoxycholate: CHEBI:36252; formula C26H42NO5, charge -1; SMILES C[C@H](CCC(=O)NCC(=O)[O-])[C@H]1CC[C@H]2[C@@H]3[C@H](O)C[C@@H]4C[C@H](O)CC[C@]4(C)[C@H]3CC[C@]12C
- NADP(+) [NADP(3−)]: CHEBI:58349; formula C21H25N7O17P3, charge -3; SMILES NC(=O)c1ccc[n+]([C@@H]2O[C@H](COP(=O)([O-])OP(=O)([O-])OC[C@H]3O[C@@H](n4cnc5c(N)ncnc54)[C@H](OP(=O)([O-])[O-])[C@@H]3O)[C@@H](O)[C@H]2O)c1
Right side:
- 7-oxoglycolithocholate: CHEBI:137818; formula C26H40NO5, charge -1; SMILES C[C@H](CCC(=O)NCC(=O)[O-])[C@H]1CC[C@H]2[C@@H]3C(=O)C[C@@H]4C[C@H](O)CC[C@]4(C)[C@H]3CC[C@]12C
- NADPH [NADPH(4−)]: CHEBI:57783; formula C21H26N7O17P3, charge -4; SMILES NC(=O)C1=CN([C@@H]2O[C@H](COP(=O)([O-])OP(=O)([O-])OC[C@H]3O[C@@H](n4cnc5c(N)ncnc54)[C@H](OP(=O)([O-])[O-])[C@@H]3O)[C@@H](O)[C@H]2O)C=CC1
- H(+) [hydron]: CHEBI:15378; formula H, charge 1; SMILES [H+]
Reaction SMILES (left to right): [H][C@@]12C[C@H](O)CC[C@]1(C)[C@@]1([H])CC[C@@]3(C)[C@@]([H])(CC[C@]3([H])[C@H](C)CCC(=O)NCC(=O)[O-])[C@]1([H])[C@H](O)C2.NC(=O)C1=CC=C[N+]([C@@H]2O[C@H](COP(=O)([O-])OP(=O)([O-])OC[C@H]3O[C@@H](N4C=NC5=C4N=CN=C5N)[C@H](OP(=O)([O-])[O-])[C@@H]3O)[C@@H](O)[C@H]2O)=C1>>[H][C@]12CC(=O)[C@]3([H])[C@]([H])(CC[C@@]4(C)[C@@]3([H])CC[C@]4([H])[C@H](C)CCC(=O)NCC(=O)[O-])[C@@]1(C)CC[C@@H](O)C2.NC(=O)C1=CN([C@@H]2O[C@H](COP(=O)([O-])OP(=O)([O-])OC[C@H]3O[C@@H](N4C=NC5=C4N=CN=C5N)[C@H](OP(=O)([O-])[O-])[C@@H]3O)[C@@H](O)[C@H]2O)C=CC1.[H+]
Status: approved, chemically balanced.

Enzymes curated in Swiss-Prot (10 proteins, 10 organisms):
- Clostridium sardiniense (Clostridium absonum): hdha, 7alpha-hydroxysteroid dehydrogenase (G9FRD7; physiological direction left-to-right; experimental; PMID:24810359)
- Homo sapiens (Human): HSD11B1, 11-beta-hydroxysteroid dehydrogenase 1 (P28845; physiological direction right-to-left; experimental; PMID:21453287)
- Bos taurus (Bovine): 11-beta-hydroxysteroid dehydrogenase 1 (Q8HZJ8; physiological direction right-to-left; by similarity)
- Cavia porcellus (Guinea pig): HSD11B1, 11-beta-hydroxysteroid dehydrogenase 1 (Q6QLL4; physiological direction right-to-left; by similarity)
- Mesocricetus auratus (Golden hamster): HSD11B1, 11-beta-hydroxysteroid dehydrogenase 1 (Q6R0J2; physiological direction right-to-left; by similarity)
- Mus musculus (Mouse): Hsd11b1, 11-beta-hydroxysteroid dehydrogenase 1 (P50172; physiological direction right-to-left; by similarity)
- Oryctolagus cuniculus (Rabbit): HSD11B1, 11-beta-hydroxysteroid dehydrogenase 1 (Q7M3I4; physiological direction right-to-left; by similarity)
- Ovis aries (Sheep): HSD11B1, 11-beta-hydroxysteroid dehydrogenase 1 (P51975; physiological direction right-to-left; by similarity)
- Rattus norvegicus (Rat): Hsd11b1, 11-beta-hydroxysteroid dehydrogenase 1 (P16232; physiological direction right-to-left; by similarity)
- Saimiri sciureus (Common squirrel monkey): HSD11B1, 11-beta-hydroxysteroid dehydrogenase 1 (Q29608; physiological direction right-to-left; by similarity)

Literature: PMID:21453287, PMID:24810359

These participants make up RHEA:65056: glycochenodeoxycholate + NADP(+) = 7-oxoglycolithocholate + NADPH + H(+)
Gene Ontology function: GO:0004090 carbonyl reductase (NADPH) activity
Specific form of: a secondary alcohol + NADP(+) = a ketone + NADPH + H(+) (RHEA:19257)
